Reaction catalysed:
- 2 L-leucyl-tRNA(Leu) = cyclo(L-leucyl-L-leucyl) + 2 tRNA(Leu) + 2 H(+)
Rhea reactions: 2 L-leucyl-tRNA(Leu) = cyclo(L-leucyl-L-leucyl) + 2 tRNA(Leu) + 2 H(+) (RHEA:46452)

Swiss-Prot proteins (5 in 5 organisms):
- Bacillus licheniformis (strain ATCC 14580 / DSM 13 / JCM 2505 / CCUG 7422 / NBRC 12200 / NCIMB 9375 / NCTC 10341 / NRRL NRS-1264 / Gibson 46): yvmC (Q65EX3)
- Bacillus subtilis (strain 168): yvmC (O34351)
- Corynebacterium jeikeium (strain K411): jk0923 (Q4JVS0)
- Photorhabdus laumondii subsp. laumondii (strain DSM 15139 / CIP 105565 / TT01) (Photorhabdus luminescens subsp. laumondii): plu0297 (Q7N9M5)
- Staphylococcus haemolyticus (strain JCSC1435): pSHaeC06 (Q4L2X9)

This is EC 2.3.2.22, cyclo(L-leucyl-L-leucyl) synthase.
Other names: cyclodileucine synthase
Class: Transferases (EC 2.-.-.-) > Acyltransferases (EC 2.3.-.-) > Aminoacyltransferases (EC 2.3.2.-)
Comments:
- The reaction proceeds following a ping-pong mechanism forming a covalent intermediate between an active site serine and the first L-leucine residue.
- The proteins from bacteria of the genus Bacillus also form small amounts of cyclo(L-phenylalanyl-L-leucyl) and cyclo(L-leucyl-L-methionyl).
